Subunit: SPAST
Organism: Homo sapiens

Complexes listed under this subunit:
- SPAST x5 [PDB; PDB:6pen, PDB:6pek]
- SPG4-SPG12 complex: RTN2, SPAST [CORUM; PMID 22232211]